Pathway figure: Cholesterol-dependent cytolysin
Paper: Isoprenoids increase bovine endometrial stromal cell tolerance to the cholesterol-dependent cytolysin from Trueperella pyogenes. Sholeem Griffin, et al. Biol Reprod. 2018 Oct;99(4):749-760. PMC6203874, F1
Automatic matches of the figure's words to Homo sapiens gene names (unchecked): FDFT1, GGPS1, FDPS, HMGCR

Caption: Cholesterol-dependent cytolysin. Schematic illustration of a pore formed by pyolysin in a cholesterol-rich domain in the plasma membrane, allowing leakage of ions and cytosolic molecules, such as lactate dehydrogenase (LDH). Cholesterol is derived from the mevalonate pathway that initially leads to the synthesis of the isoprenoid farnesyl pyrophosphate, with key enzymes indicated for 3-hydroxy-3-methylglutaryl-coenzyme A reductase (HMGCR) and farnesyl diphosphate synthase (FDPS). Conversion of farnesyl pyrophosphate to squalene by farnesyl-diphosphate farnesyltransferase 1 (FDFT1) is the first committed step of cholesterol synthesis, whilst geranylgeranyl diphosphate synthase 1 (GGPS1) yields the isoprenoid geranylgeranyl pyrophosphate. PP, pyrophosphate.
